Schematic diagram of the nucleotide pathway and the production of quercetin 3-O-(6-deoxytalose) in E
Production of a Novel Quercetin Glycoside through Metabolic Engineering of Escherichia coli. Jeong-A Yoon, et al. Appl Environ Microbiol. 2012 Jun;78(12):4256-4262. PMC3370505, F1

Schematic diagram of the nucleotide pathway and the production of quercetin 3-O-(6-deoxytalose) in E. coli. galU, UTP-glucose 1-phosphate uridyltransferase; rffA, dTDP-4-oxo-6-deoxy-d-glucose transaminase; rfbA, dTDP-glucose pyrophosphorylase; rfbB, dTDP-glucose 4,6-dehydratase; rfbC, (dTDP-4-dehydrorhamnose 3,5-epimerase; rfbD, dTDP-4-dehydrorahmnose reductase; tll, dTDP-6-deoxy-l-lyxo-4-hexulose reductase; GT, glycosyltransferase.

Text mining of the figure suggests these Homo sapiens genes: VCAN
